Ortholog: prolargin
KEGG ortholog K08125
Symbol: PRELP

Functional classification
  KEGG Orthology (KO) > Brite Hierarchies > Protein families: signaling and cellular processes > Proteoglycans
  Proteoglycans > Extracellular matrix (ECM) proteoglycans > Small leucine-rich proteoglycan (SLRP) family > class II

Genes in model organisms
  Homo sapiens (human): PRELP
  Mus musculus (house mouse): Prelp
  Rattus norvegicus (rat): Prelp
  Danio rerio (zebrafish): prelp

References
  Bengtsson E et al. The primary structure of a basic leucine-rich repeat protein, PRELP, found in connective tissues. J Biol Chem 270:25639-44 (1995) PMID:7592739
  Bengtsson E et al. The leucine-rich repeat protein PRELP binds perlecan and collagens and may function as a basement membrane anchor. J Biol Chem 277:15061-8 (2002) doi:10.1074/jbc.M108285200
